Transcription factor: SP1 (Sp1 transcription factor)
Species: Homo sapiens
Database: HTRIdb
Content: experimentally verified transcription factor binding to human genes, grouped by technique and paper

Chromatin Immunoprecipitation, PMID 12151407 (1):
TERT

Chromatin Immunoprecipitation, PMID 12746293 (1):
CAD

Chromatin Immunoprecipitation, PMID 12759366 (2):
NOS3, TNF

Chromatin Immunoprecipitation, PMID 12975361 (1):
F2R

Chromatin Immunoprecipitation, PMID 14514691 (1):
DCK

Chromatin Immunoprecipitation, PMID 14647449 (1):
VEGFA

Chromatin Immunoprecipitation, PMID 15541729 (1):
TFF1

Chromatin Immunoprecipitation, PMID 15708372 (1):
- KLK3 (kallikrein related peptidase 3)

Chromatin Immunoprecipitation, PMID 16260592 (1):
- IL21R (interleukin 21 receptor)

Chromatin Immunoprecipitation, PMID 16678129 (1):
- KDR (kinase insert domain receptor)

Chromatin Immunoprecipitation, PMID 16886907 (1):
FMR1

Chromatin Immunoprecipitation, PMID 17124180 (1):
- BIRC5 (baculoviral IAP repeat containing 5)

Chromatin Immunoprecipitation, PMID 17456793 (1):
PADI4

Chromatin Immunoprecipitation, PMID 17530395 (1):
GCNT1

Chromatin Immunoprecipitation, PMID 17597815 (1):
- ATP2A2 (ATPase sarcoplasmic/endoplasmic reticulum Ca2+ transporting 2)

Chromatin Immunoprecipitation, PMID 17681019 (1):
ASPH

Chromatin Immunoprecipitation, PMID 17698844 (1):
- COL1A1 (collagen type I alpha 1 chain)

Chromatin Immunoprecipitation, PMID 17851584 (1):
PADI1

Chromatin Immunoprecipitation, PMID 17906119 (1):
- IL1A (interleukin 1 alpha)

Chromatin Immunoprecipitation, PMID 18329191 (1):
ADGRE5

Chromatin Immunoprecipitation, PMID 18353772 (1):
KLF8

Chromatin Immunoprecipitation, PMID 18513187 (1):
- GFER (growth factor, augmenter of liver regeneration)

Chromatin Immunoprecipitation, PMID 18588874 (1):
- TNXB (tenascin XB)

Chromatin Immunoprecipitation, PMID 19061309 (1):
- MMP2 (matrix metallopeptidase 2)

Chromatin Immunoprecipitation, PMID 19118563 (1):
- PTGIR (prostaglandin I2 receptor)

Chromatin Immunoprecipitation, PMID 19154347 (1):
- KCTD10 (potassium channel tetramerization domain containing 10)

Chromatin Immunoprecipitation, PMID 19703278 (1):
- KIRREL2 (kirre like nephrin family adhesion molecule 2)

Chromatin Immunoprecipitation, PMID 19772640 (1):
ADAM17

Chromatin Immunoprecipitation, PMID 20072143 (1):
- IL10 (interleukin 10)

Chromatin Immunoprecipitation, PMID 20141633 (1):
LRP5

Chromatin Immunoprecipitation, PMID 20149781 (1):
CD151

Chromatin Immunoprecipitation, PMID 20206243 (1):
NOL7

Chromatin Immunoprecipitation, PMID 20384626 (1):
- BSG (basigin (Ok blood group))

Chromatin Immunoprecipitation, PMID 21235713 (1):
NOX4

Chromatin Immunoprecipitation, PMID 21296692 (1):
DRG2

DNA Affinity Precipitation Assay, PMID 16883603 (1):
- SKP2 (S-phase kinase associated protein 2)

Dnase I Footprinting, PMID 10894148 (1):
- PGR (progesterone receptor)

Dnase I Footprinting, PMID 11470525 (1):
CYP7B1

Dnase I Footprinting, PMID 21050451 (1):
- CEACAM1 (CEA cell adhesion molecule 1)

Dnase I Footprinting, PMID 7779811 (1):
H4C14

Dnase I Footprinting, PMID 8132667 (1):
FURIN

Dnase I Footprinting, PMID 8649405 (1):
- ITGAX (integrin subunit alpha X)

Dnase I Footprinting, PMID 9610618 (1):
- IGF2 (insulin like growth factor 2)

Electrophoretic Mobility Shift Assay, PMID 10072762 (1):
CDKN1B

Electrophoretic Mobility Shift Assay, PMID 10196209 (1):
CCNA1

Electrophoretic Mobility Shift Assay, PMID 10224156 (1):
- SMPD1 (sphingomyelin phosphodiesterase 1)

Electrophoretic Mobility Shift Assay, PMID 10342835 (1):
IGFBP4

Electrophoretic Mobility Shift Assay, PMID 10361124 (1):
- PLAU (plasminogen activator, urokinase)

Electrophoretic Mobility Shift Assay, PMID 10446910 (1):
- E2F1 (E2F transcription factor 1)

Electrophoretic Mobility Shift Assay, PMID 10542244 (1):
BCL2

Electrophoretic Mobility Shift Assay, PMID 10644769 (1):
ABCB1

Electrophoretic Mobility Shift Assay, PMID 10649433 (1):
- CDKN2A (cyclin dependent kinase inhibitor 2A)

Electrophoretic Mobility Shift Assay, PMID 10684967 (1):
NKX2-1

Electrophoretic Mobility Shift Assay, PMID 10710519 (1):
SFTPB

Electrophoretic Mobility Shift Assay, PMID 10772892 (1):
- ABCC3 (ATP binding cassette subfamily C member 3)

Electrophoretic Mobility Shift Assay, PMID 10828826 (1):
TGFA

Electrophoretic Mobility Shift Assay, PMID 10829013 (1):
APOA1

Electrophoretic Mobility Shift Assay, PMID 10830317 (1):
- EGFR (epidermal growth factor receptor)

Electrophoretic Mobility Shift Assay, PMID 10861849 (1):
SERPINB1

Electrophoretic Mobility Shift Assay, PMID 10875244 (1):
TYMS

Electrophoretic Mobility Shift Assay, PMID 10919991 (1):
- LTC4S (leukotriene C4 synthase)

Electrophoretic Mobility Shift Assay, PMID 11036068 (1):
THBD

Electrophoretic Mobility Shift Assay, PMID 11259630 (1):
MAOB

Electrophoretic Mobility Shift Assay, PMID 11278463 (1):
- C1QBP (complement C1q binding protein)

Electrophoretic Mobility Shift Assay, PMID 11316759 (1):
- ADRB3 (adrenoceptor beta 3)

Electrophoretic Mobility Shift Assay, PMID 11369448 (1):
PAEP

Electrophoretic Mobility Shift Assay, PMID 11485307 (1):
CYP3A5

Electrophoretic Mobility Shift Assay, PMID 11495920 (1):
- CYP3A7 (cytochrome P450 family 3 subfamily A member 7)

Electrophoretic Mobility Shift Assay, PMID 11559712 (1):
- CXCL5 (C-X-C motif chemokine ligand 5)

Electrophoretic Mobility Shift Assay, PMID 11672442 (1):
- CA9 (carbonic anhydrase 9)

Electrophoretic Mobility Shift Assay, PMID 11742542 (1):
CTSL

Electrophoretic Mobility Shift Assay, PMID 11779634 (1):
AGTR1

Electrophoretic Mobility Shift Assay, PMID 11792717 (1):
LDLR

Electrophoretic Mobility Shift Assay, PMID 11830330 (1):
- TIMP1 (TIMP metallopeptidase inhibitor 1)

Electrophoretic Mobility Shift Assay, PMID 11955626 (1):
NDUFS8

Electrophoretic Mobility Shift Assay, PMID 11970950 (1):
FASLG

Electrophoretic Mobility Shift Assay, PMID 11997104 (1):
PTK6

Electrophoretic Mobility Shift Assay, PMID 12062800 (1):
PNOC

Electrophoretic Mobility Shift Assay, PMID 12088866 (1):
- HPR (haptoglobin-related protein)

Electrophoretic Mobility Shift Assay, PMID 12364593 (1):
- TAF7 (TATA-box binding protein associated factor 7)

Electrophoretic Mobility Shift Assay, PMID 12801909 (1):
CYP1B1

Electrophoretic Mobility Shift Assay, PMID 14527674 (1):
CDKN1A

Electrophoretic Mobility Shift Assay, PMID 14645499 (1):
- SCTR (secretin receptor)

Electrophoretic Mobility Shift Assay, PMID 15118068 (1):
SCT

Electrophoretic Mobility Shift Assay, PMID 15229398 (1):
UGT8

Electrophoretic Mobility Shift Assay, PMID 15451063 (1):
- NQO2 (N-ribosyldihydronicotinamide:quinone dehydrogenase 2)

Electrophoretic Mobility Shift Assay, PMID 15652157 (1):
- SLC19A1 (solute carrier family 19 member 1)

Electrophoretic Mobility Shift Assay, PMID 15860659 (1):
CYP2F1

Electrophoretic Mobility Shift Assay, PMID 16260776 (1):
- NAB2 (NGFI-A binding protein 2)

Electrophoretic Mobility Shift Assay, PMID 16354592 (1):
- UPK1B (uroplakin 1B)

Electrophoretic Mobility Shift Assay, PMID 16464174 (1):
SLC9A3

Electrophoretic Mobility Shift Assay, PMID 16671893 (1):
PADI3

Electrophoretic Mobility Shift Assay, PMID 17317820 (1):
PLAUR

Electrophoretic Mobility Shift Assay, PMID 17561809 (1):
- SLC9A2 (solute carrier family 9 member A2)

Electrophoretic Mobility Shift Assay, PMID 17920708 (1):
- SLC2A3 (solute carrier family 2 member 3)

Electrophoretic Mobility Shift Assay, PMID 17990281 (1):
OPRM1

Electrophoretic Mobility Shift Assay, PMID 18270252 (1):
HSD17B2

Electrophoretic Mobility Shift Assay, PMID 18305377 (1):
- CES1 (carboxylesterase 1)

Electrophoretic Mobility Shift Assay, PMID 1834700 (1):
DHFR

Electrophoretic Mobility Shift Assay, PMID 18588995 (1):
- EAPP (E2F associated phosphoprotein)

Electrophoretic Mobility Shift Assay, PMID 18608091 (1):
SOD1

Electrophoretic Mobility Shift Assay, PMID 18698092 (1):
TBXA2R

Electrophoretic Mobility Shift Assay, PMID 18775869 (1):
- ITGA5 (integrin subunit alpha 5)

Electrophoretic Mobility Shift Assay, PMID 19111069 (1):
BRD7

Electrophoretic Mobility Shift Assay, PMID 19116449 (1):
- DLEC1 (DLEC1 cilia and flagella associated protein)

Electrophoretic Mobility Shift Assay, PMID 19134014 (1):
IL12B

Electrophoretic Mobility Shift Assay, PMID 19164283 (1):
EZR

Electrophoretic Mobility Shift Assay, PMID 19546240 (1):
UGT1A4

Electrophoretic Mobility Shift Assay, PMID 19733223 (1):
UBC

Electrophoretic Mobility Shift Assay, PMID 19875459 (1):
IRS2

Electrophoretic Mobility Shift Assay, PMID 20180024 (1):
- CENPW (centromere protein W)

Electrophoretic Mobility Shift Assay, PMID 20350137 (1):
TPMT

Electrophoretic Mobility Shift Assay, PMID 21087445 (1):
- MIF (macrophage migration inhibitory factor)

Electrophoretic Mobility Shift Assay, PMID 21190945 (1):
BLMH

Electrophoretic Mobility Shift Assay, PMID 21437359 (1):
PLAT

Electrophoretic Mobility Shift Assay, PMID 2251250 (1):
- ALOX5 (arachidonate 5-lipoxygenase)

Electrophoretic Mobility Shift Assay, PMID 7499234 (1):
- PDGFA (platelet derived growth factor subunit A)

Electrophoretic Mobility Shift Assay, PMID 7537848 (1):
KRT18

Electrophoretic Mobility Shift Assay, PMID 7559553 (1):
MYB

Electrophoretic Mobility Shift Assay, PMID 7592908 (1):
CDKN2B

Electrophoretic Mobility Shift Assay, PMID 7646438 (1):
COL5A1

Electrophoretic Mobility Shift Assay, PMID 7880446 (1):
- H2AZ1 (H2A.Z variant histone 1)

Electrophoretic Mobility Shift Assay, PMID 7890769 (1):
- GAST (gastrin)

Electrophoretic Mobility Shift Assay, PMID 8015372 (1):
APP

Electrophoretic Mobility Shift Assay, PMID 8055899 (1):
- SPN (sialophorin)

Electrophoretic Mobility Shift Assay, PMID 8063775 (1):
- PTHLH (parathyroid hormone like hormone)

Electrophoretic Mobility Shift Assay, PMID 8195246 (1):
- CTSD (cathepsin D)

Electrophoretic Mobility Shift Assay, PMID 8342330 (1):
SERPINE1

Electrophoretic Mobility Shift Assay, PMID 8460398 (1):
CD99

Electrophoretic Mobility Shift Assay, PMID 8544848 (1):
IGFBP1

Electrophoretic Mobility Shift Assay, PMID 8561897 (1):
- CCK (cholecystokinin)

Electrophoretic Mobility Shift Assay, PMID 8567696 (1):
- F10 (coagulation factor X)

Electrophoretic Mobility Shift Assay, PMID 8576248 (1):
- F3 (coagulation factor III, tissue factor)

Electrophoretic Mobility Shift Assay, PMID 8584035 (1):
HSD3B1

Electrophoretic Mobility Shift Assay, PMID 8618898 (1):
- F7 (coagulation factor VII)

Electrophoretic Mobility Shift Assay, PMID 8662930 (1):
MPO

Electrophoretic Mobility Shift Assay, PMID 8756564 (1):
LHCGR

Electrophoretic Mobility Shift Assay, PMID 8760289 (1):
- CD9 (CD9 molecule)

Electrophoretic Mobility Shift Assay, PMID 8774732 (1):
- VAMP2 (vesicle associated membrane protein 2)

Electrophoretic Mobility Shift Assay, PMID 8803927 (1):
FN1

Electrophoretic Mobility Shift Assay, PMID 8887648 (1):
ITGA2

Electrophoretic Mobility Shift Assay, PMID 9092567 (1):
- COL7A1 (collagen type VII alpha 1 chain)

Electrophoretic Mobility Shift Assay, PMID 9224654 (1):
MUC2

Electrophoretic Mobility Shift Assay, PMID 9233624 (1):
- CD19 (CD19 molecule)

Electrophoretic Mobility Shift Assay, PMID 9328340 (1):
- HSPB1 (heat shock protein family B (small) member 1)

Electrophoretic Mobility Shift Assay, PMID 9512462 (1):
IVL

Electrophoretic Mobility Shift Assay, PMID 9528985 (1):
FOS

Electrophoretic Mobility Shift Assay, PMID 9610763 (1):
- LCAT (lecithin-cholesterol acyltransferase)

Electrophoretic Mobility Shift Assay, PMID 9626663 (1):
- RARA (retinoic acid receptor alpha)

Electrophoretic Mobility Shift Assay, PMID 9637785 (1):
CCND1

Electrophoretic Mobility Shift Assay, PMID 9774437 (1):
- TCN2 (transcobalamin 2)

Electrophoretic Mobility Shift Assay, PMID 9834219 (1):
- KIT (KIT proto-oncogene, receptor tyrosine kinase)

Electrophoretic Mobility Shift Assay, PMID 9865725 (1):
CYP19A1
